Pathway: polypeptide chain elongation
Organism: Exiguobacterium artemiae (strain DSM 17290 / CCUG 55495 / CIP 109462 / JCM 13490 / 255-15) (Exiguobacterium sibiricum)

Class: Protein biosynthesis

Member: Elongation factor P, gene efp (Exig_0900), UniProt B1YLP7
  Location: Cytoplasm
  Function: Involved in peptide bond synthesis. Stimulates efficient translation and peptide-bond synthesis on native or reconstituted 70S ribosomes in vitro. Probably functions indirectly by altering the affinity of the ribosome for aminoacyl-tRNA, thus increasing their reactivity as acceptors for peptidyl transferase.
  Evidence for the pathway: by sequence model
